Organism: Homo sapiens

Regulation collected from pathway and interaction resources:
1. CDC7 (Cell division cycle 7-related protein kinase) activates [this gene product] [PhosphoSite, SIGNOR; PMID 25258324]
2. CSNK2A1 (Casein kinase II subunit alpha) activates [this gene product] [PhosphoSite, SIGNOR; PMID 25258324]
3. AR (Androgen receptor) regulates transcription of [this gene product] [HTRIdb; PMID 20610535]
4. Phosphorylation at Ser179 by CSNK2A1 [PhosphoSite, SIGNOR; PMID 25258324]; CDC7 [PhosphoSite, SIGNOR; PMID 25258324]
5. Phosphorylation at Ser181 by CSNK2A1 [PhosphoSite, SIGNOR; PMID 25258324]; CDC7 [PhosphoSite, SIGNOR; PMID 25258324]
6. Phosphorylation at Ser182 by CSNK2A1 [PhosphoSite, SIGNOR; PMID 25258324]; CDC7 [PhosphoSite, SIGNOR; PMID 25258324]
7. Phosphorylation at Thr187 by CSNK2A1 [PhosphoSite, SIGNOR; PMID 25258324]; CDC7 [PhosphoSite, SIGNOR; PMID 25258324]
8. Phosphorylation at Ser194 by CSNK2A1 [PhosphoSite, SIGNOR; PMID 25258324]; CDC7 [PhosphoSite, SIGNOR; PMID 25258324]
9. Phosphorylation at Ser196 by CSNK2A1 [PhosphoSite, SIGNOR; PMID 25258324]; CDC7 [PhosphoSite, SIGNOR; PMID 25258324]
10. Phosphorylation at Ser197 by CSNK2A1 [PhosphoSite, SIGNOR; PMID 25258324]; CDC7 [PhosphoSite, SIGNOR; PMID 25258324]
11. Phosphorylation at Ser204 by CSNK2A1 [PhosphoSite]; CDC7 [PhosphoSite]
12. Phosphorylation at Ser205 by CSNK2A1 [PhosphoSite]; CDC7 [PhosphoSite]

Intercellular roles and location: intracellular

Target: DTD1
Identifier: Q8TEA8
Protein name: D-aminoacyl-tRNA deacylase 1